ANKRD50: innate immunity interactions
Curated in InnateDB. Organism: Homo sapiens.

APP physically associates with ANKRD50 (physical association). protein array, PMID 21832049